Macrodactyly
KEGG disease H02647
Category: Congenital malformation

Macrodactyly is a discrete congenital anomaly consisting of enlargement of all tissues localized to the terminal portions of a limb. Macrodactyly is attributed to a somatic mutation in PIK3CA, a component of the mTOR pathway-related overgrowth disorders.

Genes:
- PIK3CA (phosphatidylinositol-4,5-bisphosphate 3-kinase catalytic subunit alpha)

Pathways:
- PI3K-Akt signaling pathway (hsa04151)

Networks:
- PI3K signaling (nt06530)

Classification:
- Human diseases in ICD-11 classification > 20 Developmental anomalies > Structural developmental anomalies primarily affecting one body system > Structural developmental anomalies of the skeleton > LB97  Limb overgrowth
- Pathway-based classification of diseases > Signal transduction > nt06530  PI3K signaling

Cross-references:
- ICD-11: LB97
- MeSH: C562546
- OMIM: 155500

References:
- Rios JJ et al. Somatic gain-of-function mutations in PIK3CA in patients with macrodactyly. Hum Mol Genet 22:444-51 (2013) doi:10.1093/hmg/dds440
- Shen XF et al. Congenital difference of the hand and foot: Pediatric macrodactyly. J Plast Reconstr Aesthet Surg 75:4054-4062 (2022) doi:10.1016/j.bjps.2022.06.059
